Regulon: BPSL1304 regulon
Organism: Burkholderia glumae BGR1
Source: RegPrecise 3
Regulator type: Transcription factor
Regulation mode: repressor
Size: 6 genes in 1 operons
Method: comparative genomics reconstruction; positions are relative to the first gene's start codon
Biological process: Sugar utilization
Regulator family: LacI
Regulator locus tag: bglu_1g10520
Regulog: BPSL1304 - Burkholderia

Regulated operons:
- BPSL1304-RSc1791-RSc1792-RSc1793-RSc1794-RSc1795. Site: CCATGGAAACGATTACAGCG at -28 (score 5.4). Genes: BPSL1304 (bglu_1g10520): Predicted sugar utilization transcriptional regulator, LacI family; RSc1791 (bglu_1g10510): Predicted sugar ABC transporter, substrate-binding protein; RSc1792 (bglu_1g10500): Predicted sugar ABC transporter, permease protein 1; RSc1793 (bglu_1g10490): Predicted sugar ABC transporter, permease protein 2; RSc1794 (bglu_1g10480): Predicted sugar ABC transporter, ATP-binding protein; RSc1795 (bglu_1g10470): 3',5'-cyclic-nucleotide phosphodiesterase (EC 3.1.4.17).
